N-acetyl-S-(3-oxo-3-carboxy-n-propyl)cysteine
Homo sapiens, Comparative Toxicogenomics Database, MeSH C110306

Effects on cell and tissue processes:
- 1-(5-Isoquinolinesulfonyl)-2-Methylpiperazine promotes the reaction [N-acetyl-S-(3-oxo-3-carboxy-n-propyl)cysteine promotes the reaction [[N-Formylmethionine Leucyl-Phenylalanine results in increased superoxide anion generation] which results in increased abundance of Superoxides]], in Neutrophils (PMID 10708546)
- Genistein inhibits the reaction [N-acetyl-S-(3-oxo-3-carboxy-n-propyl)cysteine promotes the reaction [[N-Formylmethionine Leucyl-Phenylalanine results in increased superoxide anion generation] which results in increased abundance of Superoxides]], in Neutrophils (PMID 10708546, 9437538)
- herbimycin inhibits the reaction [N-acetyl-S-(3-oxo-3-carboxy-n-propyl)cysteine promotes the reaction [[N-Formylmethionine Leucyl-Phenylalanine results in increased superoxide anion generation] which results in increased abundance of Superoxides]], in Neutrophils (PMID 9437538)
- N-acetyl-S-(3-oxo-3-carboxy-n-propyl)cysteine promotes the reaction [[N-Formylmethionine Leucyl-Phenylalanine results in increased superoxide anion generation] which results in increased abundance of Superoxides], in Neutrophils (PMID 10708546, 9437538)
- Staurosporine promotes the reaction [N-acetyl-S-(3-oxo-3-carboxy-n-propyl)cysteine promotes the reaction [[N-Formylmethionine Leucyl-Phenylalanine results in increased superoxide anion generation] which results in increased abundance of Superoxides]], in Neutrophils (PMID 9437538)
